# hypothetical protein (PA2671); also called hplX

Organism: Pseudomonas aeruginosa PAO1
Location: Unknown
General function: protein secretion

## Gene Ontology
Component: integral component of membrane
Process: protein secretion